Data on one enzyme class from the literature (BRENDA) (part 2 of 2)
Reaction: 2-dehydro-3-deoxy-6-phospho-D-gluconate = pyruvate + D-glyceraldehyde 3-phosphate

kcat:
- 0.000001 s-1 for benzaldehyde (pH 7.5, K133Q/T161K mutant); Escherichia coli [Wymer 2001]
- 0.0000046 s-1 for pyruvate (pH 7.5, K133Q/T161K mutant); Escherichia coli [Wymer 2001]
- 0.00029 s-1 for 2-dehydro-3-deoxy-D-gluconate 6-phosphate (mutant enzyme S184D, in 100 mM HEPES, pH 7.5); Escherichia coli [Cheriyan 2007]
- 0.0026 s-1 for 2-dehydro-3-deoxy-D-gluconate 6-phosphate (mutant enzyme S184L, in 100 mM HEPES, pH 7.5); Escherichia coli [Cheriyan 2007]
- 0.0063 s-1 for 2-dehydro-3-deoxy-D-gluconate 6-phosphate (wild type enzyme, in 100 mM HEPES, pH 7.5); Escherichia coli [Cheriyan 2007]
- 0.0121 s-1 for pyruvate (pH 7.5, wild-type); Escherichia coli [Wymer 2001]
- 0.016 s-1 for 2-dehydro-3-deoxy-D-gluconate (wild-type enzyme, pH 7.5, 25°C); Escherichia coli [Fong 2000]
- 0.019 s-1 for 2-dehydro-3-deoxy-D-gluconate (wild type enzyme, in 100 mM HEPES, pH 7.5); Escherichia coli [Cheriyan 2007]
- 0.02 s-1 for 2-dehydro-3-deoxy-D-gluconate 6-phosphate (mutant enzyme T161V, in 20 mM HEPES, pH 7.5, at 23°C); Escherichia coli [Walters 2008]
- 0.021 s-1 for 2-dehydro-3-deoxy-D-gluconate (KA3-L1 variant, pH 7.5, 25°C); Escherichia coli [Fong 2000]
- 0.0333 s-1 for 2-dehydro-3-deoxy-D-gluconate 6-phosphate; Thermotoga maritima [Griffiths 2002]
- 0.04 s-1 for 2-dehydro-3-deoxy-D-gluconate (mutant enzyme S184A, in 100 mM HEPES, pH 7.5); Escherichia coli [Cheriyan 2007]
- 0.08 s-1 for 2-dehydro-3-deoxy-D-gluconate (mutant enzyme S184L, in 100 mM HEPES, pH 7.5); Escherichia coli [Cheriyan 2007]
- 0.1 s-1 for 2-dehydro-3-deoxy-D-gluconate (KA1-1 variant, pH 7.5, 25°C); Escherichia coli [Fong 2000]
- 0.11 s-1 for 2-dehydro-3-deoxy-D-gluconate (KA1-4 variant, pH 7.5, 25°C); Escherichia coli [Fong 2000]
- 0.11 s-1 for 2-dehydro-3-deoxy-D-gluconate (mutant enzyme S184D, in 100 mM HEPES, pH 7.5); Escherichia coli [Cheriyan 2007]
- 0.13 s-1 for 2-dehydro-3-deoxy-D-gluconate (KA1-3 variant, pH 7.5, 25°C); Escherichia coli [Fong 2000]
- 0.16 s-1 for 2-dehydro-3-deoxy-D-gluconate (KA1-2 variant, pH 7.5, 25°C); Escherichia coli [Fong 2000]
- 0.43 s-1 for 2-dehydro-3-deoxy-D-gluconate (KA3-L2 variant, pH 7.5, 25°C); Escherichia coli [Fong 2000]
- 0.58 s-1 for 2-dehydro-3-deoxy-D-gluconate (KA2 variant, pH 7.5, 25°C); Escherichia coli [Fong 2000]
- 1.09 s-1 for 2-dehydro-3-deoxy-D-gluconate (KA3 variant, pH 7.5, 25°C); Escherichia coli [Fong 2000]
- 1.5 s-1 for 4-hydroxy-2-oxooctonate (mutant S184F, pH 7.5, 25°C); Escherichia coli [Cheriyan 2012]
- 1.7 s-1 for 4-hydroxy-2-oxooctonate (mutant T161S, pH 7.5, 25°C); Escherichia coli [Cheriyan 2012]
- 1.8 s-1 for 2-dehydro-4-hydroxyoctonate (mutant enzyme S184D, in 100 mM HEPES, pH 7.5); Escherichia coli [Cheriyan 2007]
- 108 s-1 for 2-dehydro-3-deoxy-D-gluconate 6-phosphate (KA1-3 variant, pH 7.5, 25°C); Escherichia coli [Fong 2000]
- 11 s-1 for (4S)-2-oxo-4-hydroxy-4-(2'-pyridyl)butanoate (wild-type, pH 7.5, 25°C); Escherichia coli [Cheriyan 2012]
- 11 s-1 for 2-dehydro-4-hydroxy-4-(2'-pyridyl)butyrate (wild type enzyme, in 100 mM HEPES, pH 7.5); Escherichia coli [Cheriyan 2007]
- 11.2 s-1 for 2-dehydro-3-deoxy-D-gluconate 6-phosphate (KA3-L2 variant, pH 7.5, 25°C); Escherichia coli [Fong 2000]
- 175 s-1 for (4S)-2-oxo-4-hydroxy-4-(2'-pyridyl)butanoate (mutant T161S, pH 7.5, 25°C); Escherichia coli [Cheriyan 2012]
- 19 s-1 for (4S)-2-oxo-4-hydroxy-4-(2'-pyridyl)butanoate (mutant S184F, pH 7.5, 25°C); Escherichia coli [Cheriyan 2012]
- 2 s-1 for 2-dehydro-3-deoxy-D-gluconate 6-phosphate (pH 7.5, 40°C); Thermotoga maritima [Griffiths 2002]
- 2 s-1 for 2-dehydro-4-hydroxyoctonate (wild type enzyme, in 100 mM HEPES, pH 7.5); Escherichia coli [Cheriyan 2007]
- 2 s-1 for 4-hydroxy-2-oxooctonate (wild-type, pH 7.5, 25°C); Escherichia coli [Cheriyan 2012]
- 2.5 s-1 for 2-dehydro-3-deoxy-D-gluconate 6-phosphate (KA3 variant, pH 7.5, 25°C); Escherichia coli [Fong 2000]
- 2.6 s-1 for 2-dehydro-4-hydroxyoctonate (mutant enzyme S184A, in 100 mM HEPES, pH 7.5); Escherichia coli [Cheriyan 2007]
- 2.9 s-1 for 2-dehydro-4-hydroxyoctonate (mutant enzyme S184L, in 100 mM HEPES, pH 7.5); Escherichia coli [Cheriyan 2007]
- 212 s-1 for (4S)-2-oxo-4-hydroxy-4-(2'-pyridyl)butanoate (mutant T161S/S184F, pH 7.5, 25°C); Escherichia coli [Cheriyan 2012]
- 240 s-1 for (4S)-2-oxo-4-hydroxy-4-(2'-pyridyl)butanoate (mutant T161S/S18L, pH 7.5, 25°C); Escherichia coli [Cheriyan 2012]
- 27 s-1 for 2-dehydro-3-deoxy-6-phospho-D-gluconate (mutant T161S, pH 7.5, 25°C); Escherichia coli [Cheriyan 2012]
- 27 s-1 for 2-dehydro-4-hydroxy-4-(2'-pyridyl)butyrate (mutant enzyme S184A, in 100 mM HEPES, pH 7.5); Escherichia coli [Cheriyan 2007]
- 284 s-1 for 2-dehydro-3-deoxy-D-gluconate 6-phosphate (wild-type enzyme, pH 7.5, 25°C); Escherichia coli [Fong 2000]
- 3.1 s-1 for 4-hydroxy-2-oxooctonate (mutant T161S/S18L, pH 7.5, 25°C); Escherichia coli [Cheriyan 2012]
- 3.2 s-1 for 2-dehydro-3-deoxy-D-gluconate 6-phosphate (mutant enzyme S184D, in 100 mM HEPES, pH 7.5); Escherichia coli [Cheriyan 2007]
- 3.9 s-1 for 2-dehydro-3-deoxy-D-gluconate 6-phosphate (pH 7.5, 70°C); Thermotoga maritima [Griffiths 2002]
- 31 s-1 for 2-dehydro-3-deoxy-6-phospho-D-gluconate (mutant T161S/S184F, pH 7.5, 25°C); Escherichia coli [Cheriyan 2012]
- 40 s-1 for 2-dehydro-3-deoxy-6-phospho-D-gluconate (mutant S184F, pH 7.5, 25°C); Escherichia coli [Cheriyan 2012]
- 40 s-1 for 2-dehydro-4-hydroxy-4-(2'-pyridyl)butyrate (mutant enzyme S184L, in 100 mM HEPES, pH 7.5); Escherichia coli [Cheriyan 2007]
- 41 s-1 for 2-dehydro-3-deoxy-6-phospho-D-gluconate (mutant T161S/S18L, pH 7.5, 25°C); Escherichia coli [Cheriyan 2012]
- 52 s-1 for 2-dehydro-3-deoxy-D-gluconate 6-phosphate (KA2 variant, pH 7.5, 25°C); Escherichia coli [Fong 2000]
- 533 s-1 for 6-phospho-2-dehydro-3-deoxy-D-gluconate; Pseudomonas fluorescens [Meloche 1964]
- 6 s-1 for 2-dehydro-4-hydroxy-4-(2'-pyridyl)butyrate (mutant enzyme S184D, in 100 mM HEPES, pH 7.5); Escherichia coli [Cheriyan 2007]
- 6.08 s-1 for 2-dehydro-3-deoxy-D-gluconate (KA2 variant, pH 7.5, 25°C); Escherichia coli [Fong 2000]
- 6.08 s-1 for 2-dehydro-3-deoxy-D-gluconate (KA3 variant, pH 7.5, 25°C); Escherichia coli [Fong 2000]
- 7.8 s-1 for 2-dehydro-3-deoxy-D-gluconate 6-phosphate (KA3-L1 variant, pH 7.5, 25°C); Escherichia coli [Fong 2000]
- 74 s-1 for 2-dehydro-3-deoxy-D-gluconate 6-phosphate (mutant enzyme S184L, in 100 mM HEPES, pH 7.5); Escherichia coli [Cheriyan 2007]
- 80 s-1 for 2-dehydro-3-deoxy-D-gluconate 6-phosphate (wild type enzyme, in 20 mM HEPES, pH 7.5, at 23°C); Escherichia coli [Walters 2008]
- 80 s-1 for 2-keto-3-deoxy-6-phosphogluconate; Thermotoga maritima [Selby 2006]
- 83 s-1 for 2-dehydro-3-deoxy-6-phospho-D-gluconate (wild-type, pH 7.5, 25°C); Escherichia coli [Cheriyan 2012]
- 83 s-1 for 2-dehydro-3-deoxy-D-gluconate 6-phosphate (wild type enzyme, in 100 mM HEPES, pH 7.5); Escherichia coli [Cheriyan 2007]
- 9.8 s-1 for 2-dehydro-3-deoxy-D-gluconate 6-phosphate (mutant enzyme T161A, in 20 mM HEPES, pH 7.5, at 23°C); Escherichia coli [Walters 2008]
- 93 s-1 for 2-dehydro-3-deoxy-D-gluconate 6-phosphate (KA1-2 variant, pH 7.5, 25°C); Escherichia coli [Fong 2000]
- 97 s-1 for 2-dehydro-3-deoxy-D-gluconate 6-phosphate (mutant enzyme S184A, in 100 mM HEPES, pH 7.5); Escherichia coli [Cheriyan 2007]

kcat/KM:
- 0.014 mM-1 s-1 for 4-hydroxy-2-oxooctonate (wild-type, pH 7.5, 25°C); Escherichia coli [Cheriyan 2012]
- 0.06 mM-1 s-1 for 4-hydroxy-2-oxooctonate (mutant S184F, pH 7.5, 25°C); Escherichia coli [Cheriyan 2012]
- 0.113 mM-1 s-1 for 4-hydroxy-2-oxooctonate (mutant T161S, pH 7.5, 25°C); Escherichia coli [Cheriyan 2012]
- 0.33 mM-1 s-1 for (4S)-2-oxo-4-hydroxy-4-(2'-pyridyl)butanoate (wild-type, pH 7.5, 25°C); Escherichia coli [Cheriyan 2012]
- 0.72 mM-1 s-1 for 4-hydroxy-2-oxooctonate (mutant T161S/S18L, pH 7.5, 25°C); Escherichia coli [Cheriyan 2012]
- 150 mM-1 s-1 for (4S)-2-oxo-4-hydroxy-4-(2'-pyridyl)butanoate (mutant T161S/S18L, pH 7.5, 25°C); Escherichia coli [Cheriyan 2012]
- 170 mM-1 s-1 for 2-dehydro-3-deoxy-6-phospho-D-gluconate (mutant T161S/S18L, pH 7.5, 25°C); Escherichia coli [Cheriyan 2012]
- 24 mM-1 s-1 for 2-dehydro-3-deoxy-6-phospho-D-gluconate (mutant S184F, pH 7.5, 25°C); Escherichia coli [Cheriyan 2012]
- 3.3 mM-1 s-1 for (4S)-2-oxo-4-hydroxy-4-(2'-pyridyl)butanoate (mutant S184F, pH 7.5, 25°C); Escherichia coli [Cheriyan 2012]
- 4.1 mM-1 s-1 for (4S)-2-oxo-4-hydroxy-4-(2'-pyridyl)butanoate (mutant T161S, pH 7.5, 25°C); Escherichia coli [Cheriyan 2012]
- 45 mM-1 s-1 for 2-dehydro-3-deoxy-6-phospho-D-gluconate (mutant T161S/S184F, pH 7.5, 25°C); Escherichia coli [Cheriyan 2012]
- 550 mM-1 s-1 for 2-dehydro-3-deoxy-6-phospho-D-gluconate (mutant T161S, pH 7.5, 25°C); Escherichia coli [Cheriyan 2012]
- 61 mM-1 s-1 for (4S)-2-oxo-4-hydroxy-4-(2'-pyridyl)butanoate (mutant T161S/S184F, pH 7.5, 25°C); Escherichia coli [Cheriyan 2012]
- 830 mM-1 s-1 for 2-dehydro-3-deoxy-6-phospho-D-gluconate (wild-type, pH 7.5, 25°C); Escherichia coli [Cheriyan 2012]

Specific activity:
- 240 µmol/min/mg; Pseudomonas putida [Hammerstedt 1971]
- 330 µmol/min/mg; Pseudomonas putida [Hammerstedt 1975]
- 600 µmol/min/mg; Zymomonas mobilis [Scopes 1984]
- 625 µmol/min/mg; Azotobacter vinelandii [Taha 1994]
- 9.4 µmol/min/mg; Thermotoga maritima [Griffiths 2002]

Function:
- malfunction (the eda gene disrupted mutant exhibits no appreciable change in growth characteristics in vitro, but is defective in multiplication within eukaryotic cells); Legionella pneumophila [Harada 2010]
- metabolism (the enzyme is essential for glucose degradation); Haloferax volcanii [Sutter 2016]

Variants:
- E9K/V118A (KA1-4 variant, improved cleavage of D-2-dehydro-deoxygluconate); Escherichia coli [Fong 2000]
- G40A/V188A (KA1-1 variant, improved cleavage of D-2-dehydro-deoxygluconate); Escherichia coli [Fong 2000]
- K133Q (no aldolase activity); Escherichia coli [Wymer 2001]
- K133Q/T161K (reduced catalytic efficiency); Escherichia coli [Wymer 2001]
- S184A (the mutation decreases the efficiency of KDPG retro-aldol cleavage only modestly); Escherichia coli [Cheriyan 2007]
- S184D (the mutation leads to strongly reduced enzymatic activity); Escherichia coli [Cheriyan 2007]
- S184F (active site mutation, enhances the substrate specificity to include catalysis of retro-aldol cleavage of (4S)-2-keto-4-hydroxy-4-(2'-pyridyl)butanoate); Escherichia coli [Cheriyan 2012]
- S184L (the mutation is located in the substrate-binding pocket, interacts with the phosphate moiety of KDPG, and improves the catalytic efficiency for the synthesis of a precursor for nikkomycin by 40fold); Escherichia coli [Cheriyan 2007]
- T161A (strongly reduced activity); Escherichia coli [Walters 2008]
- T161S (active site mutation, enhances the substrate specificity to include catalysis of retro-aldol cleavage of (4S)-2-keto-4-hydroxy-4-(2'-pyridyl)butanoate); Escherichia coli [Cheriyan 2012]
- T161S/S184F (active site mutation, working additively to enhance the substrate specificity to include catalysis of retro-aldol cleavage of (4S)-2-keto-4-hydroxy-4-(2'-pyridyl)butanoate); Escherichia coli [Cheriyan 2012]
- T161S/S184L (active site mutation, working additively to enhance the substrate specificity to include catalysis of retro-aldol cleavage of (4S)-2-keto-4-hydroxy-4-(2'-pyridyl)butanoate. Mutations improve the value of kcat/KM (4S)-2-keto-4-hydroxy-4-(2'-pyridyl)butanoate by more than 450fold, resulting in a catalytic efficiency that is comparable to that of the wild-type enzyme with the natural substrate while retaining high stereoselectivity); Escherichia coli [Cheriyan 2012]
- T161V (strongly reduced activity); Escherichia coli [Walters 2008]
- T84A/I92F (KA1-2 variant, improved cleavage of D-2-dehydro-deoxygluconate); Escherichia coli [Fong 2000]
- T84A/I92F/V118A (KA2 variant, improved kcat, Km and thermal stability); Escherichia coli [Fong 2000]
- T84A/I92F/V118A/E138V (KA3 variant, small change of melting temperature); Escherichia coli [Fong 2000]
- T84A/I92F/V118A/G141S/T105I (KA3-L2 variant, slightly less stable than wild-type); Escherichia coli [Fong 2000]
- T84A/I92F/V118A/T161A (KA3-L1 variant, enhanced activity towards negatively charged glyoxylate and glyceraldehyde-3-phosphate); Escherichia coli [Fong 2000]
- V118A (KA1-3 variant, improved cleavage of D-2-dehydro-deoxygluconate); Escherichia coli [Fong 2000]

Subunits:
- x * 21505, SDS-PAGE; Zymomonas mobilis [Conway 1991]
- x * 22300, SDS-PAGE; Escherichia coli [Morita 2017]
- x * 23942, calculation from amino acid sequence determined by Edman method; Pseudomonas putida [Suzuki 1980]
- x * 25808, calculated from amino acid sequence; Flavobacterium sp. UMI-01 [Nishiyama 2017]
- x * 26000, SDS-PAGE; Flavobacterium sp. UMI-01 [Nishiyama 2017]
- dimer (2 * 49500, equilibrium sedimentation after treatment with NaBH4 or guanidine hydrochloride); Pseudomonas fluorescens [Meloche 1964]
- homododecamer (12 * 22400, calculated from amino acid sequence); Haloferax volcanii [Sutter 2016]
- homotrimer; Streptococcus suis [Zhang 2008]
- trimer (3 * 22000, SDS-PAGE); Zymomonas mobilis [Scopes 1984]
- trimer (3 * 23000-24000, SDS-PAGE); Pseudomonas putida [Wood 1972]
- trimer (3 * 24000, SDS-PAGE); Pseudomonas putida, Azotobacter vinelandii [Robertson 1971, Taha 1994]
- trimer (3 * 24000, equilibrium sedimentation after treatment with guanidine HCl and 2-mercaptoethanol); Pseudomonas putida [Hammerstedt 1971]
- trimer (crystallization experiments); Escherichia coli [Wymer 2001]
- trimer (x-ray crystallography); Zymomonas mobilis [Ryu 2010]

Molecular weight:
- 21505 Da (x * 21505, SDS-PAGE); Zymomonas mobilis [Conway 1991]
- 22000 Da (3 * 22000, SDS-PAGE); Zymomonas mobilis [Scopes 1984]
- 22920 Da (calculated); Streptococcus suis [Zhang 2008]
- 23000 Da (determined by SDS-PAGE); Streptococcus suis [Zhang 2008]
- 23942 Da (x * 23942, calculation from amino acid sequence determined by Edman method); Pseudomonas putida [Suzuki 1980]
- 24000 Da (3 * 24000, SDS-PAGE); Pseudomonas putida, Azotobacter vinelandii [Robertson 1971, Taha 1994]
- 24000 Da (3 * 24000, equilibrium sedimentation after treatment with guanidine HCl and 2-mercaptoethanol); Pseudomonas putida [Hammerstedt 1971]
- 267000 Da (gel filtration); Haloferax volcanii [Sutter 2016]
- 33000 Da; Thermoproteus tenax [Pauluhn 2008]
- 49500 Da (2 * 49500, equilibrium sedimentation after treatment with NaBH4 or guanidine hydrochloride); Pseudomonas fluorescens [Meloche 1964]
- 60000 Da (determined by gel filtration, trimer); Streptococcus suis [Zhang 2008]
- 70000 Da; Azotobacter vinelandii [Taha 1994]
- 70000 Da (gel filtration); Zymomonas mobilis [Scopes 1984]
- 72000 Da (high speed equilibrium sedimentation); Pseudomonas putida [Hammerstedt 1971]
- 72000-73300 Da (meniscus depletion method, low speed equilibrium sedimentation, disc gel electrophoresis); Pseudomonas putida [Hammerstedt 1975]
- 72000-78000 Da (disc gel electrophoresis); Pseudomonas putida [Robertson 1971, Wood 1972]
- 86150 Da (equilibrium sedimentation); Pseudomonas fluorescens [Meloche 1964]
- 87830 Da (equilibrium sedimentation); Pseudomonas fluorescens [Meloche 1966]

pH optimum:
- 6.5; Zymomonas mobilis [Knappmann 1995]
- 7; Haloferax volcanii [Sutter 2016]
- 7.5-8.5; Pseudomonas fluorescens [Meloche 1966]
- 7.5-8.7; Pseudomonas putida [Wood 1972]

pH range:
- 5.5-9 (50% activity between pH 5.5 and 9.0); Haloferax volcanii [Sutter 2016]

Temperature optimum:
- 80 °C; Thermotoga maritima [Griffiths 2002]

pH stability:
- 1 (4 h, stable); Pseudomonas fluorescens [Meloche 1964]

Thermal stability:
- 9 °C (inactivation above); Pseudomonas putida [Wood 1972]

Stability:
- highly stable when frozen in phosphate buffer; Pseudomonas putida [Wood 1972]
- Mg2+ stabilizes; Zymomonas mobilis [Knappmann 1995]

Storage:
- -15°C or 4°C activity of the crystalline enzyme is stable for months; Pseudomonas putida [Hammerstedt 1971]
- 4°C, HEPES (100 mM, pH 7.5), NaCl (100 mM), 10% glycerol, at concentrations ranging from 1 to 16 mM, up to 1 year, remains stable; Escherichia coli [Cheriyan 2007]
- protein can be stored at 4°C for up to 6 months without a significant loss in activity.; Thermotoga maritima [Selby 2006]

Crystal structure:
- apoform and in complex with 3-phosphoglycerate, hanging drop vapor diffusion method, using 25% (w/v) polyethylene glycol 8,000 and 0.1 M Bis-Tris (pH 5.5) for the apoform or 1.6 M ammonium sulfate, 0 .1 M CAPS (pH 10.5), and 0.2 M lithium sulfate for the 3-phosphoglycerate-bound form; Zymomonas mobilis subsp. mobilis [Seo 2018]
- enzyme in complex with pyruvate, 2-dehydro-3-deoxy-D-gluconate or 2-dehydro-3-deoxy-D-galactonate, determination of the structural basis for substrate promiscuity; Saccharolobus solfataricus [Theodossis 2004]
- hanging drop vapor diffusion method; Escherichia coli [Allard 2001]
- hanging drop vapor diffusion method, using 25% (w/v) polyethylene glycol 3350, and 0.1 M bis-tris pH 5.5; Zymomonas mobilis [Ryu 2010]
- in complex with 2-dehydro-3-deoxy-6-phospho-D-gluconate; Saccharolobus solfataricus [Zaitsev 2018]
- microdialysis against sequentially higher concentrations of ammonium sulfate; Pseudomonas putida [Bell 2003]
- sitting drop vapor diffusion method; Escherichia coli [Buchanan 1999]
- structure at 2.8 A resolution; Pseudomonas putida [Mavridis 1982]
- the crystal structure of the apoprotein is determined to a resolution of 2.0 A, the structure of the protein covalently linked to pyruvate is determined to 2.2 A; Thermoproteus tenax [Pauluhn 2008]
- the structure of 2-keto-3-deoxy-6-phosphogluconate aldolase is solved at a resolution of 2.8 A; Streptococcus suis [Zhang 2008]

Cloning:
- expressed in Escherichia coli; Thermotoga maritima [Griffiths 2002]
- expressed in Escherichia coli and Haloferax volcanii H1209; Haloferax volcanii [Sutter 2016]
- expressed in Escherichia coli BL21 Star (DE3) cells; Zymomonas mobilis subsp. mobilis [Seo 2018]
- expressed in Escherichia coli BL21(DE3) cells; Zymomonas mobilis, Escherichia coli, Flavobacterium sp. UMI-01 [Ryu 2010, Schapfl 2018, Nishiyama 2017]
- expressed in Escherichia coli K-12 cells; Escherichia coli [Cheriyan 2007]
- expressed in Saccharomyces cerevisiae strain BY4742; Escherichia coli [Morita 2017]
- expression in Escherichia coli; Zymomonas mobilis [Conway 1991]
- His6-tagged KDPG aldolase is cloned in Escherichia coli BL21; Thermotoga maritima [Selby 2006]
- into the plasmid vector pRStac; Escherichia coli [Ishikawa 2008]
- into the vector pET21a for expression in Escherichia coli BL21DE3 cells; Streptococcus suis [Zhang 2008]
- using the pET expression system; Saccharolobus solfataricus, Thermoproteus tenax [Pauluhn 2008]

Purification:
- Ni-ion affinity chromatography and ion exchange column chromatography; Zymomonas mobilis subsp. mobilis [Seo 2018]
- Ni-NTA column chromatography; Escherichia coli [Schapfl 2018]
- Ni-NTA column chromatography and Superdex 200 gel filtration; Haloferax volcanii [Sutter 2016]
- Ni2+-charged chelating Sepharose Fast Flow column chromatography; Escherichia coli [Cheriyan 2007]
- one-step procedure; Zymomonas mobilis [Scopes 1984]
- purified by using Ni2+ affinity column; Thermotoga maritima [Selby 2006]
- using a nickel-affinity and a Superdex 200 column; Streptococcus suis [Zhang 2008]

Application:
- medicine (2-keto-3-deoxy-6-phosphogluconate aldolase is an attractive target for drug therapy in the case of human Streptococcus suis infections); Streptococcus suis [Zhang 2008]
- synthesis (Methylophilus methylotrophus AS1 is choosen as a host strain to produce L-lysine from methanol); Escherichia coli [Ishikawa 2008]
- synthesis (application of a KDPG-aldolase gene-dependent addiction system for enhanced production of cyanophycin in Ralstonia eutropha strain H16); Cupriavidus necator [Voss 2006]
- synthesis (stereospecific formation of carbon-carbon bonds is one of the major interests in organic synthetic chemistry, aldolases are part of the most important group of asymmetric C-C-bonding enzymes); Saccharolobus solfataricus, Thermoproteus tenax [Pauluhn 2008]
- synthesis (use of a recombinant strain of Ralstonia eutropha H16 presenting a 2-keto-3-desoxy-phosphogluconate aldolase gene-dependent catabolic addiction system for plasmid maintenance when using gluconate or fructose as sole carbon source for synthesis of cyanophycin granule polypeptides. Maximum contents of water-insoluble cyanophycin granule polypeptide and water-soluble cyanophycin granule polypeptide, contributing to 47.5% and 5.8% (w/w) of cell dry matter, respectively, are obtained at the 30-L scale cultivation under optimum conditions); Cupriavidus necator [Lin 2012]

Enzyme: EC 4.1.2.14: 2-dehydro-3-deoxy-phosphogluconate aldolase.
Names used:
- 2-dehydro-3-deoxy-phosphogluconate aldolase; Escherichia coli [Morita 2017]
- 2-keto-3-deoxy-(6-phospho)-gluconate aldolase; Saccharolobus solfataricus, Thermoproteus tenax [Pauluhn 2008]
- 2-keto-3-deoxy-6-phosphogluconate aldolase; Escherichia coli, Thermotoga maritima, Streptococcus suis, Zymomonas mobilis, Saccharolobus solfataricus, Haloferax volcanii, Zymomonas mobilis subsp. mobilis, Flavobacterium sp. UMI-01 [Walters 2008, Selby 2006, Cheriyan 2007, Zhang 2008, Ishikawa 2008, Ryu 2010, Zaitsev 2018, Sutter 2016, Seo 2018, Nishiyama 2017]
- 2-oxo-3-deoxy-6-phosphogluconate aldolase; Escherichia coli [Schapfl 2018]
- eda; Escherichia coli [Schapfl 2018, Morita 2017]
- KD(P)G aldolase; Saccharolobus solfataricus, Thermoproteus tenax [Pauluhn 2008]
- KDGA; Saccharolobus solfataricus [Theodossis 2004]
- KDPG aldolase; Escherichia coli, Thermotoga maritima, Streptococcus suis, Zymomonas mobilis, Cupriavidus necator, Haloferax volcanii, Zymomonas mobilis subsp. mobilis, Flavobacterium sp. UMI-01 [Fullerton 2006, Walters 2008, Selby 2006, Cheriyan 2007, Zhang 2008, Ishikawa 2008, Ryu 2010, Lin 2012, Sutter 2016, Seo 2018, Nishiyama 2017]
- KDPG-aldolase; Saccharolobus solfataricus [Zaitsev 2018]
- KDPGA; Haloferax volcanii, Escherichia coli [Sutter 2016, Morita 2017]
- KDPGlc aldolase; Escherichia coli [Schapfl 2018]

References:
[Meloche 1964] Meloche, H.P.; Wood, W.A. Crystallization and characteristics of 2-keto-3-deoxy-6-phosphogluconic aldolase (1964), J. Biol. Chem., 239, 3515-3518.
[Meloche 1966] Meloche, H.P.; Ingram, J.M.; Wood, W.A. 2-Keto-3-deoxy-6-phosphogluconic aldolase (crystalline) (1966), Methods Enzymol., 9, 520-524.
[Hammerstedt 1971] Hammerstedt, R.H.; Möhler, H.; Decker, K.A.; Wood, W.A. Structure of 2-keto-3-deoxy-6-phosphogluconate aldolase. I. Physical evidence for a three-subunit molecule (1971), J. Biol. Chem., 246, 2069-2074.
[Robertson 1971] Robertson, D.C.; Hammerstedt, R.H.; Wood, W.A. Structure of 2-keto-3-deoxy-6-phosphogluconate aldolase. II. Chemical evidence for a three-subunit molecule (1971), J. Biol. Chem., 246, 2075-2083.
[Wood 1972] Wood, W.A. 2-Keto-3-deoxy-6-phosphogluconic and related aldolases (1972), The Enzymes, 3rd Ed. (Boyer, P. D. , ed. ), 7, 281-302.
[Hammerstedt 1975] Hammerstedt, R.H.; Möhler, H.; Decker, K.A.; Ehrsfeld, D.; Wood, W.A. 2-Keto-3-deoxy-6-phosphogluconic aldolase (1975), Methods Enzymol., 42C, 258-264.
[Suzuki 1980] Suzuki, N.; Wood, W.A. Complete primary structure of 2-keto-3-deoxy-6-phosphogluconate aldolase (1980), J. Biol. Chem., 255, 3427-3435.
[Mavridis 1982] Mavridis, I.M.; Hatada, M.H.; Tulinski, A.; Lebioda, L. Structure of 2-keto-3-deoxy-6-phosphogluconate aldolase at 2.8 A resolution (1982), J. Mol. Biol., 162, 419-444.
[Scopes 1984] Scopes, R.K. Use of differential dye-ligand chromatography with affinity elution for enzyme purification: 2-keto-3-deoxy-6-phosphogluconate aldolase from Zymomonas mobilis (1984), Anal. Biochem., 136, 525-529.
[Knappmann 1995] Knappmann, B.R.; Steigel, A.; Kula, M.R. Investigation of 2-oxo-3-deoxy-5-phosphogluconate aldolase from Zymomonas mobilis as a catalyst in organic synthesis (1995), Biotechnol. Appl. Biochem., 22, 107-120.
[Taha 1994] Taha, T.S.; Deits, T.L. Purification and characterization of 2-keto-3-deoxy-6-phosphogluconate aldolase from Azotobacter vinelandii: evidence that the enzyme is bifunctional towards 2-keto-4-hydroxyglutarate cleavage (1994), Biochem. Biophys. Res. Commun., 200, 459-466.
[Conway 1991] Conway, T.; Fliege, R.; Jones-Kilpatrick, D.; Liu, J.; Barnell, W.O.; Egan, S.E. Cloning, characterization and expression of the Zymomonas mobilis eda gene that encodes 2-keto-3-deoxy-6-phosphogluconate aldolase of the Entner-Doudoroff pathway (1991), Mol. Microbiol., 5, 2901-2911.
[Griffiths 2002] Griffiths, J.S.; Wymer, N.J.; Njolito, E.; Niranjanakumari, S.; Fierke, C.A.; Toone, E.J. Cloning, Isolation and Characterization of the Thermotoga Maritima KDPG aldolase (2002), Bioorg. Med. Chem., 10, 545-550.
[Buchanan 1999] Buchanan, L.V.; Mehta, N.; Pocivavsek, L.; Niranjanakumari, S.; Toone, E.J.; Naismith, J.H. Initiating a structural study of 2-keto-3-deoxy-6-phosphogluconate aldolase from Escherichia coli (1999), Acta Crystallogr. Sect. D, 55, 1946-1948.
[Bell 2003] Bell, B.J.; Watanabe, L.; Rios-Steiner, J.L.; Tulinsky, A.; Lebioda, L.; Arni, R.K. Structure of 2-keto-3-deoxy-6-phosphogluconate (KDPG) aldolase from Pseudomonas putida (2003), Acta Crystallogr. Sect. D, 59, 1454-1458.
[Fong 2000] Fong, S.; Machajewski, T.D.; Mak, C.C.; Wong, C. Directed evolution of D-2-keto-3-deoxy-6-phosphogluconate aldolase to new variants for the efficient synthesis of D- and L-sugars (2000), Chem. Biol., 7, 873-883.
[Allard 2001] Allard, J.; Grochulski, P.; Sygusch, J. Covalent intermediate trapped in 2-keto-3-deoxy-6-phosphogluconate (KDPG) aldolase structure at 1.95-A resolution (2001), Proc. Natl. Acad. Sci. USA, 98, 3679-3684.
[Wymer 2001] Wymer, N.; Buchanan, L.V.; Henderson, D.; Mehta, N.; Botting, C.H.; Pocivavsek, L.; Fierke, C.A.; Toone, E.J.; Naismith, J.H. Directed evolution of a new catalytic site in 2-keto-3-deoxy-6-phosphogluconate aldolase from Escherichia coli (2001), Structure, 9, 1-9.
[Fullerton 2006] Fullerton, S.W.B.; Griffiths, J.S.; Merkel, A.B.; Cheriyan, M.; Wymer, N.J.; Hutchins, M.J.; Fierke, C.A.; Toone, E.J.; Naismith, J.H. Mechanism of the class I KDPG aldolase (2006), Bioorg. Med. Chem., 14, 3002-3010.
[Theodossis 2004] Theodossis, A.; Walden, H.; Westwick, E.J.; Connaris, H.; Lamble, H.J.; Hough, D.W.; Danson, M.J.; Taylor, G.L. The structural basis for substrate promiscuity in 2-keto-3-deoxygluconate aldolase from the Entner-Doudoroff pathway in Sulfolobus solfataricus (2004), J. Biol. Chem., 279, 43886-43892.
[Voss 2006] Voss, I.; Steinbüchel, A. Application of a KDPG-aldolase gene-dependent addiction system for enhanced production of cyanophycin in Ralstonia eutropha strain H16 (2006), Metab. Eng., 8, 66-78.
[Walters 2008] Walters, M.J.; Srikannathasan, V.; McEwan, A.R.; Naismith, J.H.; Fierke, C.A.; Toone, E.J. Characterization and crystal structure of Escherichia coli KDPGal aldolase (2008), Bioorg. Med. Chem., 16, 710-720.
[Selby 2006] Selby, C.P.; Sancar, A. A cryptochrome/photolyase class of enzymes with single-stranded DNA-specific photolyase activity (2006), Proc. Natl. Acad. Sci. USA, 103, 17696-17700.
[Cheriyan 2007] Cheriyan, M.; Toone, E.J.; Fierke, C.A. Mutagenesis of the phosphate-binding pocket of KDPG aldolase enhances selectivity for hydrophobic substrates (2007), Protein Sci., 16, 2368-2377.
[Zhang 2008] Zhang, Q.; Gao, F.; Qi, J.; Cheng, H.; Liu, Y.; Gao, G.F. Cloning, expression, purification, crystallization and preliminary X-ray diffraction analysis of 2-keto-3-deoxy-6-phosphogluconate (KDPG) aldolase from Streptococcus suis serotype 2 (2008), Acta Crystallogr. Sect. F, 64, 997-999.
[Ishikawa 2008] Ishikawa, K.; Gunji, Y.; Yasueda, H.; Asano, K. Improvement of L-lysine production by Methylophilus methylotrophus from methanol via the Entner-Doudoroff pathway, originating in Escherichia coli (2008), Biosci. Biotechnol. Biochem., 72, 2535-2542.
[Pauluhn 2008] Pauluhn, A.; Ahmed, H.; Lorentzen, E.; Buchinger, S.; Schomburg, D.; Siebers, B.; Pohl, E. Crystal structure and stereochemical studies of KD(P)G aldolase from Thermoproteus tenax (2008), Proteins, 72, 35-43.
[Ryu 2010] Ryu, H.C.; Park, S.Y.; Lee, S.H.; Kim, J.S. Cloning, expression, purification, crystallization and preliminary X-ray diffraction analysis of 2-keto-3-deoxy-6-phosphogluconate aldolase from Zymomonas mobilis ZM4 (2010), Acta Crystallogr. Sect. F, 66, 471-473.
[Harada 2010] Harada, E.; Iida, K.I.; Shiota, S.; Nakayama, H.; Yoshida, S.I. Glucose metabolism in Legionella pneumophila: dependence on the Entner-Doudoroff pathway and connection with intracellular bacterial growth (2010), J. Bacteriol., 192, 2892-2899.
[Lin 2012] Lin, K.; Elbahloul, Y.; Steinbuechel, A. Physiological conditions conducive to high cell density and high cyanophycin content in Ralstonia eutropha strain H16 possessing a KDPG aldolase gene-dependent addiction system (2012), Appl. Microbiol. Biotechnol., 93, 1885-1894.
[Cheriyan 2012] Cheriyan, M.; Toone, E.J.; Fierke, C.A. Improving upon nature: active site remodeling produces highly efficient aldolase activity toward hydrophobic electrophilic substrates (2012), Biochemistry, 51, 1658-1668.
[Schapfl 2018] Schapfl, M.; Baier, S.; Fries, A.; Ferlaino, S.; Waltzer, S.; Mueller, M.; Sprenger, G.A. Extended substrate range of thiamine diphosphate-dependent MenD enzyme by coupling of two C-C-bonding reactions (2018), Appl. Microbiol. Biotechnol., 102, 8359-8372 .
[Zaitsev 2018] Zaitsev, V.; Johnsen, U.; Reher, M.; Ortjohann, M.; Taylor, G.L.; Danson, M.J.; Schoenheit, P.; Crennell, S.J. Insights into the substrate specificity of archaeal Entner-Doudoroff aldolases the structures of Picrophilus torridus 2-keto-3-deoxygluconate aldolase and Sulfolobus solfataricus 2-keto-3-deoxy-6-phosphogluconate aldolase in complex with 2-keto-3-deoxy-6 (2018), Biochemistry, 57, 3797-3806 .
[Sutter 2016] Sutter, J.M.; Taestensen, J.B.; Johnsen, U.; Soppa, J.; Schoenheit, P. Key enzymes of the semiphosphorylative Entner-Doudoroff pathway in the haloarchaeon Haloferax volcanii characterization of glucose dehydrogenase, gluconate dehydratase, and 2-keto-3-deoxy-6-phosphogluconate aldolase (2016), J. Bacteriol., 198, 2251-2262 .
[Morita 2017] Morita, K.; Nomura, Y.; Ishii, J.; Matsuda, F.; Kondo, A.; Shimizu, H. Heterologous expression of bacterial phosphoenol pyruvate carboxylase and Entner-Doudoroff pathway in Saccharomyces cerevisiae for improvement of isobutanol production (2017), J. Biosci. Bioeng., 124, 263-270 .
[Seo 2018] Seo, P.W.; Ryu, H.C.; Gu, D.H.; Park, H.S.; Park, S.Y.; Kim, J.S. Structures of Zymomonas 2-keto-3-deoxy-6-phosphogluconate aldolase with and without a substrate analog at the phosphate-binding loop (2018), J. Microbiol. Biotechnol., 28, 1339-1345 .
[Nishiyama 2017] Nishiyama, R.; Inoue, A.; Ojima, T. Identification of 2-keto-3-deoxy-D-gluconate kinase and 2-keto-3-deoxy-D-phosphogluconate aldolase in an alginate-assimilating bacterium, Flavobacterium sp. strain UMI-01 (2017), Mar. Drugs, 15, pii: E37 .